RPL27 (ribosomal protein L27)
Signalling relations curated in SPIKE. Organism: Homo sapiens.

- Member of: Ribosomal proteins (family); 60S ribosomal complex (complex)
- Interacts with: RAPGEF4 (IP) [PMID 16713569]; MAP3K14 (Y2H) [PMID 14743216, 17145710]; GRB2 (Y2H) [PMID 17145710]; PA2G4 (Y2H) [PMID 17145710]; RELA (Y2H) [PMID 14743216, 17145710]